Trichlorfon
Mus musculus, Comparative Toxicogenomics Database, MeSH D014236

Trichlorfon results in decreased activity of protein:
- Ache (PMID 12794734)
- Cyp11a1 (PMID 17350742)
- Pnpla6 (PMID 9268605)

Trichlorfon results in decreased expression of mRNA:
- Cyp11a1, Star (PMID 17350742)

Trichlorfon results in decreased expression of protein:
- Cyp11a1, Star (PMID 17350742)

Interactions in context:
- [Trichlorfon results in decreased activity of ACHE protein] which affects the localization of CHRM2 protein (PMID 12794734)
